Complex: Apelin receptor homodimer
Species: Homo sapiens
Database: CORUM
Description: The apelin receptor (APJ) was classically described as a monomeric transmembrane receptor that forms a ternary complex together with its ligand and associated G proteins. APJ dimers were shown to be present on the cell surface in a dynamic equilibrium with constant formation and dissociation of receptor complexes. APJ dimerization resulted in novel functional characteristics, such as a distinct G-protein binding profile and cell responses after agonist stimulation. The results indicate that APJ monomers activate G(alpha)i1, G(alpha)i2, G(alpha)i3, G(alpha)q, G(alpha)13, and G(alpha)o, but not G(alpha)s and G(alpha)12, while APJ dimers activate only G(alpha)i3 and G(alpha)q, but not G(alpha)i1, G(alpha)i2, G(alpha)s, G(alpha)12, G(alpha)13, and G(alpha)o. The formation of APJ homodimers and oligomers is agonist independent (PMID: 28091541).
Functions: G protein-coupled receptor signaling pathway; apelin receptor signaling pathway
Disease: The apelin receptor (APJ) is a member of the family A of G-protein-coupled receptors (GPCRs) and is involved in range of physiological and pathological functions including fluid homeostasis, anxiety, and depression, as well as cardiovascular and metabolic disorders (PMID: 28091541).
Cell line: CHO cells
Purification: bioluminescence resonance energy transfer; coimmunoprecipitation; fluorescent resonance energy transfer
Reference: PMID 28091541

Subunits (1):
- APLNR (apelin receptor): Apelin receptor; 2 copies
